Organism: Homo sapiens
Source: UniProt keyword, keyword

Members (185):
1. AGAP2, AIM2, AMBRA1, APC, ARHGAP20, ARID3B, ATM, AXIN1, BANP, BAX, BCL10, BLCAP, BRCA1, BRCA2, BRD7, BRMS1, BUB1B, C10orf90, CADM1, CADM4, CAVIN3, CCAR2, CDC73, CDK2AP1, CDKN1B, CDKN1C, CDKN2A, CDKN2B, CDKN2D, CHD5, CHEK2, CREBL2, CTCF, CYLD, DAB2, DAB2IP, DAPK3, DCC, DELEC1, DIS3L2, DLC1, DLEC1, DLEU1, DMBT1, DMTF1, DMTN, DPH1, EFNA1, EPB41L3, EPHB2
2. ERRFI1, EXT1, EXT2, FAM120A, FAM210B, FES, FH, FHIT, FLCN, FRK, GPR15LG, GPR68, GPRC5A, GPS2, GSDME, HIC1, HIF3A, HPGD, HTATIP2, ING1, ING4, IRF1, KANK1, KCTD11, KCTD21, KCTD6, KLK10, LACTB, LATS1, LATS2, LGR6, LIMD1, LIN9, LZTS1, MAF, MAFB, MAPKAPK5, MCC, MCTS1, MFHAS1, MLH1, MN1, MSH2, MTSS1, MTUS1, MUC1, MUTYH, NAA80, NBL1, NDRG2
3. NEURL1, NF1, NF2, NKX3-1, NPRL2, PAF1, PALB2, PANO1, PARK7, PBRM1, PDCD4, PGCKA1, PHLDA3, PHLPP1, PHLPP2, PINX1, PLEKHG2, PLEKHO1, PLK2, PLPP5, PML, PMS1, PMS2, PNN, PRKCD, PRKCI, PRR5, PTCH1, PTEN, PYCARD, PYHIN1, RAP1A, RASA1, RASL10A, RASSF1, RASSF2, RASSF4, RASSF5, RB1, RB1CC1, RBL1, RBL2, RBMX, RECK, RHOB, RPS6KA2, SASH1, SDHA, SETD2, SIK1
4. SIRT4, SIRT6, SLC5A8, SMARCB1, ST20, STARD13, STK11, SUFU, SUSD2, SUSD6, SYNPO2, TBRG1, TCHP, TCP10L, TET2, TMEM127, TMEM196, TP53, TP53INP1, TP73, TRIM24, TSC1, TSC2, TUSC2, TXNIP, VHL, VWA5A, WT1, WWOX, XAF1, XRN1, ZBTB7C, ZDHHC17, ZMYND11, ZMYND8

Category: Tumor suppressor